# consortin
KEGG ortholog K17581
Symbol: CNST

Functional classification
- KEGG Orthology (KO) > Brite Hierarchies > Protein families: metabolism > Protein phosphatases and associated proteins
- Protein phosphatases and associated proteins > Protein serine/threonine phosphatases > Phosphoprotein phosphatases (PPPs) > Protein phosphatase-1 > PP1-interacting proteins (PIPs)

Genes in model organisms
- Homo sapiens (human): CNST
- Mus musculus (house mouse): Cnst
- Rattus norvegicus (rat): Cnst
- Danio rerio (zebrafish): cnstb, cnsta

References
- del Castillo FJ et al. Consortin, a trans-Golgi network cargo receptor for the plasma membrane targeting and recycling of connexins. Hum Mol Genet 19:262-75 (2010) PMID:19864490
